Organism: Capra hircus
Source: miRTarBase
Content: experimentally tested microRNA to target interactions; genes are those of the organism named

Repressed targets with strong evidence (1):
- TGFB2 (transforming growth factor beta 2): Luciferase reporter assay, Western blotting, RNA-seq, qRT-PCR (site AAAAAAAUAAACACUGGA); PMID 32161290

microRNA: chi-miR-199a-5p
